Organism: Homo sapiens
Source: DisGeNet, disease

Members (6):
AK2, CD3D, CD3E, JAK3, TFRC, ZAP70

Category: Bare Lymphocyte Syndrome